LRAT (Homo sapiens): relations recorded in KEGG
The pairs below are inferred automatically from reactions and complexes. Any citations are for those, not for the pair itself.

LRAT catalyses a step that follows the step catalysed by CEPT1 [PMID 1503811, 9920938, 10191259, 14596594, 15474300]; CHPT1 [PMID 1503811, 9920938, 14596594, 15474300]; JMJD7-PLA2G4B; LPCAT3 [PMID 9920938]; LPCAT4 [PMID 9920938]; PLA2G10; PLA2G12A; PLA2G12B; PLA2G1B; PLA2G2A; PLA2G2C; PLA2G2D; PLA2G2E; PLA2G2F; PLA2G3; PLA2G4A; PLA2G4B; PLA2G4E; PLA2G5; PLA2G6; PLAAT3; PLB1; PLD1; PTDSS1 [PMID 1503811, 14596594, 15474300]; SELENOI [PMID 1503811, 14596594, 15474300].
LRAT catalyses a step that follows the step catalysed by SGMS1; SGMS2.
LRAT catalyses a step that precedes the step catalysed by JMJD7-PLA2G4B; LPCAT4; PLA2G10; PLA2G12A; PLA2G12B; PLA2G1B; PLA2G2A; PLA2G2C; PLA2G2D; PLA2G2E; PLA2G2F; PLA2G3; PLA2G4A [PMID 1503811, 9430701, 14596594, 15474300]; PLA2G4B; PLA2G4E; PLA2G5; PLA2G6; PLAAT3; PLB1.